gentisate 1,2-dioxygenase
EC 1.13.11.4
Class: Oxidoreductases > Acting on single donors with incorporation of molecular oxygen (oxygenases) > With incorporation of two atoms of oxygen
Systematic name: gentisate:oxygen 1,2-oxidoreductase (ring-opening)
Also called: gentisate oxygenase; 2,5-dihydroxybenzoate dioxygenase; gentisate dioxygenase; gentisic acid oxidase; gentisate:oxygen 1,2-oxidoreductase (decyclizing)

Reaction
- 2,5-dihydroxybenzoate + O2 = maleylpyruvate

Reactions in KEGG
- 2,5-Dihydroxybenzoate + Oxygen <=> Maleylpyruvate (R02656)

Substrates
- 2,5-dihydroxybenzoate; O2

Products
- maleylpyruvate

Pathways
- Tyrosine metabolism (map00350)
- Metabolic pathways (map01100)
- Microbial metabolism in diverse environments (map01120)

Comment
- Requires Fe2+.

Orthologs
- gentisate 1,2-dioxygenase (K00450)

History
- EC 1.13.11.4 created 1961 as EC 1.99.2.4, transferred 1965 to EC 1.13.1.4, transferred 1972 to EC 1.13.11.4

References
- Hayaishi O. Direct oxygenation by O2, oxygenases. In: Boyer PD, Lardy H, Myrback K (eds). The Enzymes. 2nd ed. Vol. 8. New York: Academic Press; 1963. p. 353-371.
- Sugiyama S et al. Metabolites of aromatic compounds by microbes. Part VII. Gentisic acid oxidase. Bull Agric Chem Soc Jpn 24:243-248 (1960)
- Sugiyama S et al. Metabolites of aromatic compounds by microbes. Part VII. Further studies of gentisic acid oxidase. Bull Agric Chem Soc Jpn 24:249-254 (1960)
